RHEA:83099: 3-oxo-(11Z)-eicosenoyl-CoA + CoA = (9Z)-octadecenoyl-CoA + acetyl-CoA

Left side:
- 3-oxo-(11Z)-eicosenoyl-CoA [(11Z)-3-oxoicosa-11-enoyl-CoA(4−)]: CHEBI:74011; formula C41H66N7O18P3S, charge -4; SMILES CCCCCCCC/C=C\CCCCCCCC(=O)CC(=O)SCCNC(=O)CCNC(=O)[C@H](O)C(C)(C)COP(=O)([O-])OP(=O)([O-])OC[C@H]1O[C@@H](n2cnc3c(N)ncnc32)[C@H](O)[C@@H]1OP(=O)([O-])[O-]
- CoA [coenzyme A(4−)]: CHEBI:57287; formula C21H32N7O16P3S, charge -4; SMILES CC(C)(COP(=O)([O-])OP(=O)([O-])OC[C@H]1O[C@@H](n2cnc3c(N)ncnc32)[C@H](O)[C@@H]1OP(=O)([O-])[O-])[C@@H](O)C(=O)NCCC(=O)NCCS
Right side:
- (9Z)-octadecenoyl-CoA [oleoyl-CoA(4−)]: CHEBI:57387; formula C39H64N7O17P3S, charge -4; SMILES CCCCCCCC/C=C\CCCCCCCC(=O)SCCNC(=O)CCNC(=O)[C@H](O)C(C)(C)COP(=O)([O-])OP(=O)([O-])OC[C@H]1O[C@@H](n2cnc3c(N)ncnc32)[C@H](O)[C@@H]1OP(=O)([O-])[O-]
- acetyl-CoA [acetyl-CoA(4−)]: CHEBI:57288; formula C23H34N7O17P3S, charge -4; SMILES CC(=O)SCCNC(=O)CCNC(=O)[C@H](O)C(C)(C)COP(=O)([O-])OP(=O)([O-])OC[C@H]1O[C@@H](n2cnc3c(N)ncnc32)[C@H](O)[C@@H]1OP(=O)([O-])[O-]
Reaction SMILES (left to right): CCCCCCCC/C=C\CCCCCCCC(=O)CC(=O)SCCNC(=O)CCNC(=O)[C@H](O)C(C)(C)COP(=O)([O-])OP(=O)([O-])OC[C@H]1O[C@@H](N2C=NC3=C2N=CN=C3N)[C@H](O)[C@@H]1OP(=O)([O-])[O-].CC(C)(COP(=O)([O-])OP(=O)([O-])OC[C@H]1O[C@@H](N2C=NC3=C2N=CN=C3N)[C@H](O)[C@@H]1OP(=O)([O-])[O-])[C@@H](O)C(=O)NCCC(=O)NCCS>>CCCCCCCC/C=C\CCCCCCCC(=O)SCCNC(=O)CCNC(=O)[C@H](O)C(C)(C)COP(=O)([O-])OP(=O)([O-])OC[C@H]1O[C@@H](N2C=NC3=C2N=CN=C3N)[C@H](O)[C@@H]1OP(=O)([O-])[O-].CC(=O)SCCNC(=O)CCNC(=O)[C@H](O)C(C)(C)COP(=O)([O-])OP(=O)([O-])OC[C@H]1O[C@@H](N2C=NC3=C2N=CN=C3N)[C@H](O)[C@@H]1OP(=O)([O-])[O-]
Status: preliminary, chemically balanced.
Gene Ontology function: GO:0003988 acetyl-CoA C-acyltransferase activity
Comment: Inferred from experimental evidence in parent RHEA:78899.
Specific form of: a long-chain fatty acyl-CoA + acetyl-CoA = a long-chain 3-oxo-fatty acyl-CoA + CoA (RHEA:78899)

Enzymes curated in Swiss-Prot (11 proteins, 6 organisms):
- Bos taurus (Bovine): HADHB, Trifunctional enzyme subunit beta, mitochondrial (O46629; physiological direction left-to-right; by similarity)
- Homo sapiens (Human): ACAA1, 3-ketoacyl-CoA thiolase, peroxisomal (P09110; physiological direction left-to-right; curator inference; PMID:2882519); HADHB, Trifunctional enzyme subunit beta, mitochondrial (P55084; physiological direction left-to-right; curator inference; PMID:1550553, PMID:38372965)
- Macaca fascicularis (Crab-eating macaque) (Cynomolgus monkey): HADHB, Trifunctional enzyme subunit beta, mitochondrial (Q8HXX4; physiological direction left-to-right; by similarity)
- Mus musculus (Mouse): Acaa1b, 3-ketoacyl-CoA thiolase B, peroxisomal (Q8VCH0; physiological direction left-to-right; by similarity); Acaa1a, 3-ketoacyl-CoA thiolase A, peroxisomal (Q921H8; physiological direction left-to-right; by similarity); Hadhb, Trifunctional enzyme subunit beta, mitochondrial (Q99JY0; physiological direction left-to-right; by similarity)
- Pan troglodytes (Chimpanzee): HADHB, Trifunctional enzyme subunit beta, mitochondrial (Q5R1W7; physiological direction left-to-right; by similarity)
- Rattus norvegicus (Rat): Acaa1b, 3-ketoacyl-CoA thiolase B, peroxisomal (P07871; physiological direction left-to-right; by similarity); Acaa1a, 3-ketoacyl-CoA thiolase A, peroxisomal (P21775; physiological direction left-to-right; by similarity); Hadhb, Trifunctional enzyme subunit beta, mitochondrial (Q60587; physiological direction left-to-right; by similarity)

Literature: PMID:26474213
